7-methyl-GTP (cpd32013) in ModelSEED biochemistry

formula C11H16N5O14P3, charge -2, mass 534.186; SMILES C[n+]1cn([C@@H]2O[C@H](COP(=O)([O-])OP(=O)([O-])OP(=O)([O-])O)[C@@H](O)[C@H]2O)c2nc(N)[nH]c(=O)c21; InChIKey DKVRNHPCAOHRSI-KQYNXXCUSA-L

Synonyms: N(7)-methyl-GTP; m(7)GTP(3-); m7GTP

MetaCyc CPD0-2552; ChEBI 87133

Formed in:
- S-Adenosyl-L-methionine + GTP + H+ <=> S-Adenosyl-homocysteine + 7-methyl-GTP (rxn52374)
Consumed in:
- H2O + 7-methyl-GTP => PPi + 2 H+ + 7-Methylguanosine 5'-phosphate (rxn41424)
- 7-methyl-GTP + [nsP1 protein]-L-histidine <=> PPi + [nsP1 protein]-N(tele)-(N(7)-methylguanosine 5'-phospho)-L-histidine (rxn53766)